Isopentenyl diphosphate biosynthesis via DXP pathway in Caldanaerobacter subterraneus subsp. tengcongensis (strain DSM 15242 / JCM 11007 / NBRC 100824 / MB4) (Thermoanaerobacter tengcongensis)

Class: Isoprenoid biosynthesis

Sub-pathway: isopentenyl diphosphate from 1-deoxy-D-xylulose 5-phosphate
Step 1 of 6: 1-deoxy-D-xylulose 5-phosphate reductoisomerase, gene dxr (TTE1402), UniProt Q8RA28, EC 1.1.1.267
  1-deoxy-D-xylulose 5-phosphate + NADPH + H(+) => 2-C-methyl-D-erythritol 4-phosphate + NADP(+) [RHEA:13717]
  Cofactors: Mg(2+), Mn(2+)
  Function: Catalyzes the NADPH-dependent rearrangement and reduction of 1-deoxy-D-xylulose-5-phosphate (DXP) to 2-C-methyl-D-erythritol 4-phosphate (MEP).
  Evidence for the pathway: by sequence model
Step 2 of 6: 2-C-methyl-D-erythritol 4-phosphate cytidylyltransferase, gene ispD (TTE2322), UniProt Q8R7S6, EC 2.7.7.60
  2-C-methyl-D-erythritol 4-phosphate + CTP + H(+) = 4-CDP-2-C-methyl-D-erythritol + diphosphate [RHEA:13429]
  Function: Catalyzes the formation of 4-diphosphocytidyl-2-C-methyl-D-erythritol from CTP and 2-C-methyl-D-erythritol 4-phosphate (MEP).
  Evidence for the pathway: by sequence model
Step 3 of 6: 4-diphosphocytidyl-2-C-methyl-D-erythritol kinase, gene ispE (TTE2559), UniProt Q8R765, EC 2.7.1.148
  4-CDP-2-C-methyl-D-erythritol + ATP = 4-CDP-2-C-methyl-D-erythritol 2-phosphate + ADP + H(+) [RHEA:18437]
  Function: Catalyzes the phosphorylation of the position 2 hydroxy group of 4-diphosphocytidyl-2C-methyl-D-erythritol.
  Evidence for the pathway: by sequence model
Step 4 of 6: 2-C-methyl-D-erythritol 2,4-cyclodiphosphate synthase, gene ispF (TTE2320), UniProt Q8R7S8, EC 4.6.1.12
  4-CDP-2-C-methyl-D-erythritol 2-phosphate = 2-C-methyl-D-erythritol 2,4-cyclic diphosphate + CMP [RHEA:23864]
  Cofactors: a divalent metal cation
  Evidence for the pathway: by sequence model
Step 5 of 6: 4-hydroxy-3-methylbut-2-en-1-yl diphosphate synthase (flavodoxin), gene ispG (TTE1400), UniProt Q8RA30, EC 1.17.7.3
  (2E)-4-hydroxy-3-methylbut-2-enyl diphosphate + oxidized [flavodoxin] + H2O + 2 H(+) = 2-C-methyl-D-erythritol 2,4-cyclic diphosphate + reduced [flavodoxin] [RHEA:43604]
  Cofactors: [4Fe-4S] cluster
  Evidence for the pathway: by sequence model
Step 6 of 6: 4-hydroxy-3-methylbut-2-enyl diphosphate reductase, gene ispH (TTE1352), UniProt Q8RA76, EC 1.17.7.4
  isopentenyl diphosphate + 2 oxidized [2Fe-2S]-[ferredoxin] + H2O = (2E)-4-hydroxy-3-methylbut-2-enyl diphosphate + 2 reduced [2Fe-2S]-[ferredoxin] + 2 H(+) [RHEA:24488]
  dimethylallyl diphosphate + 2 oxidized [2Fe-2S]-[ferredoxin] + H2O = (2E)-4-hydroxy-3-methylbut-2-enyl diphosphate + 2 reduced [2Fe-2S]-[ferredoxin] + 2 H(+) [RHEA:24825]
  Cofactors: [4Fe-4S] cluster
  Evidence for the pathway: by sequence model
